ModelSEED model template for archaea, version 6. Each reaction is followed by the functional roles that bring it into a model.

ATP + NAD => NADH + H+ + 3'-Keto-3'-deoxy-ATP (rxn03938; gapfilling)
L-Tyrosine + 3'-Amino-3'-deoxy-AMP <=> H2O + N6,N6,O-Trimethylpuromycin-5'-phosphate (rxn03941; gapfilling)
Acetyl-CoA + N6,N6,O-Trimethylpuromycin-5'-phosphate => CoA + H+ + N-Acetyl-N6,N6,O-tridemethylpuromycin-5'-phosphate (rxn03942; conditional)
S-Adenosyl-L-methionine + N-Acetyl-N6,N6,O-tridemethylpuromycin-5'-phosphate <=> S-Adenosyl-homocysteine + H+ + N-Acetyl-N6,O-didemethylpuromycin-5'-phosphate (rxn03943; conditional)
S-Adenosyl-L-methionine + N-Acetyl-N6,O-didemethylpuromycin-5'-phosphate <=> S-Adenosyl-homocysteine + H+ + N-Acetyl-O-demethylpuromycin-5'-phosphate (rxn03944; conditional)
S-Adenosyl-L-methionine + N-Acetyl-O-demethylpuromycin <=> S-Adenosyl-homocysteine + H+ + N-Acetylpuromycin (rxn03946; conditional)
H2O + N-Acetylpuromycin <=> Acetate + Puromycin (rxn03947; gapfilling)

Name of this pathway: Puromycin biosynthesis